GALNT12: pathway-derived functional interactions
Reactome functional interaction network. Organism: Homo sapiens.

- GALNT12 acts on [catalysis] MUC1, MUC12, MUC13, MUC15, MUC16, MUC17, MUC19, MUC2, MUC20, MUC21, MUC3A, MUC3B, MUC4, MUC5AC, MUC5B, MUC6, MUC7, MUCL1.